MNXR159443: Lysophospholipase L1 2 acylglycerophosphoglycerol n C181 periplasm

Reaction: sn-glycero-3-phospho-(1'-rac-glycerol) (MNXM1106891) + vaccenic acid (MNXM739463) = 1-Acyl-sn-glycero-3-phosphoglycerol (n-C18:1) (MNXM739929) + H2O (WATER)
Mass and charge balanced.
Compounds:
- sn-glycero-3-phospho-(1'-rac-glycerol) (MNXM1106891; chebi:84515), C6H14O8P, charge -1, SMILES O=P([O-])(OCC(O)CO)OC[C@H](O)CO
- vaccenic acid (MNXM739463; chebi:36023), C18H34O2, charge 0, SMILES CCCCCCC=CCCCCCCCCCC(=O)O
- 1-Acyl-sn-glycero-3-phosphoglycerol (n-C18:1) (MNXM739929; biggM:1agpg181), C24H46O9P, charge -1, SMILES CCCCCCCC/C=C/CCCCCCCC(=O)OCC(O)COP(=O)([O-])OCC(O)CO
- H2O (WATER; mnx:WATER), H2O, charge 0, SMILES [H]O[H]

The same reaction in each source database:
- BiGG LPLIPAL1G181d11pp (Lysophospholipase L1 2 acylglycerophosphoglycerol n C181 periplasm): Glycerophosphoglycerol + H+ + Vaccenic acid = 1-Acyl-sn-glycero-3-phosphoglycerol (n-C18:1) + H2O H2O
